Type: protein
Organism: Homo sapiens

Targets:
1. [this protein] down-regulates the activity of IKK-complex (complex) by binding. PMID 28704656
2. [this protein] down-regulates the activity of TBK1 by binding. PMID 28704656

Regulator: MTURN
Identifier: Q8N3F0
Protein name: Maturin